MNXR165140: reaction in the MetaNetX namespace

Reaction: a reduced flavin (MNXM728238) + O2 (MNXM735438) + N-(8'-oxogeranyl)-L-glutamate (MNXM819557) = an oxidized flavin (MNXM729100) + N-(7'-carboxy-7'-demethylgeranyl)-L-glutamate (MNXM819528) + H2O (WATER)
Not balanced or not checked.
Compounds:
- a reduced flavin (MNXM728238; chebi:62787), C12H11N4O2*, charge 0, SMILES [*]N1C2=CC(C)=C(C)C=C2NC2=C1NC(=O)NC2=O
- O2 (MNXM735438; chebi:15379), O2, charge 0, SMILES O=O
- N-(8'-oxogeranyl)-L-glutamate (MNXM819557; chebi:176972), C15H22NO5, charge -1, SMILES C/C(C=O)=C\CC/C(C)=C/C[NH2+][C@@H](CCC(=O)[O-])C(=O)[O-]
- an oxidized flavin (MNXM729100; chebi:60531), C12H8N4O2*, charge -1, SMILES [*]N1C2=CC(C)=C(C)C=C2N=C2C(=O)[N-]C(=O)N=C21
- N-(7'-carboxy-7'-demethylgeranyl)-L-glutamate (MNXM819528; chebi:172366), C15H21NO6, charge -2, SMILES C/C(=C\C[NH2+][C@@H](CCC(=O)[O-])C(=O)[O-])CC/C=C(\C)C(=O)[O-]
- H2O (WATER; mnx:WATER), H2O, charge 0, SMILES [H]O[H]
EC numbers: 1.14.14

The same reaction in each source database:
- MetaCyc RXN-20904: N-(8'-oxogeranyl)-L-glutamate + dioxygen + a reduced [NADPH-hemoprotein reductase] => N-(7'-carboxy-7'-demethylgeranyl)-L-glutamate + an oxidized [NADPH-hemoprotein reductase] + H2O + H+
